Pathway: IMP biosynthesis via de novo pathway
Organism: Streptococcus uberis (strain ATCC BAA-854 / 0140J)

Class: Purine metabolism

Sub-pathway: 5-amino-1-(5-phospho-D-ribosyl)imidazole from N(2)-formyl-N(1)-(5-phospho-D-ribosyl)glycinamide
Step 2 of 2: Phosphoribosylformylglycinamidine cyclo-ligase, gene purM (SUB0028), UniProt B9DSR4, EC 6.3.3.1
  2-formamido-N(1)-(5-O-phospho-beta-D-ribosyl)acetamidine + ATP = 5-amino-1-(5-phospho-beta-D-ribosyl)imidazole + ADP + phosphate + H(+) [RHEA:23032]
  Location: Cytoplasm
  Evidence for the pathway: by sequence model

Sub-pathway: 5-amino-1-(5-phospho-D-ribosyl)imidazole-4-carboxamide from 5-amino-1-(5-phospho-D-ribosyl)imidazole-4-carboxylate
Step 1 of 2: Phosphoribosylaminoimidazole-succinocarboxamide synthase, gene purC (SUB0025), UniProt B9DSR1, EC 6.3.2.6
  5-amino-1-(5-phospho-D-ribosyl)imidazole-4-carboxylate + L-aspartate + ATP = (2S)-2-[5-amino-1-(5-phospho-beta-D-ribosyl)imidazole-4-carboxamido]succinate + ADP + phosphate + 2 H(+) [RHEA:22628]
  Evidence for the pathway: by sequence model

Sub-pathway: 5-formamido-1-(5-phospho-D-ribosyl)imidazole-4-carboxamide from 5-amino-1-(5-phospho-D-ribosyl)imidazole-4-carboxamide (10-formyl THF route)
Step 1 of 1: Bifunctional purine biosynthesis protein PurH, gene purH (SUB0030), UniProt B9DSR6, EC 2.1.2.3, 3.5.4.10
  (6R)-10-formyltetrahydrofolate + 5-amino-1-(5-phospho-beta-D-ribosyl)imidazole-4-carboxamide = 5-formamido-1-(5-phospho-D-ribosyl)imidazole-4-carboxamide + (6S)-5,6,7,8-tetrahydrofolate [RHEA:22192]
  IMP + H2O = 5-formamido-1-(5-phospho-D-ribosyl)imidazole-4-carboxamide [RHEA:18445]
  Evidence for the pathway: by sequence model

Sub-pathway: IMP from 5-formamido-1-(5-phospho-D-ribosyl)imidazole-4-carboxamide
Step 1 of 1: Bifunctional purine biosynthesis protein PurH, gene purH (SUB0030), UniProt B9DSR6, EC 2.1.2.3, 3.5.4.10
  (6R)-10-formyltetrahydrofolate + 5-amino-1-(5-phospho-beta-D-ribosyl)imidazole-4-carboxamide = 5-formamido-1-(5-phospho-D-ribosyl)imidazole-4-carboxamide + (6S)-5,6,7,8-tetrahydrofolate [RHEA:22192]
  IMP + H2O = 5-formamido-1-(5-phospho-D-ribosyl)imidazole-4-carboxamide [RHEA:18445]
  Evidence for the pathway: by sequence model
